PRY3 (SGD:S000003614)
GO-CAM causal activity model. Organism: Saccharomyces cerevisiae S288C.

Annotated activities:
- PRY3 acts in sterol transport [mutant phenotype: PMID 23027975]
- PRY3 acts in fatty acid transport [genetic interaction: PMID 28365570]
- PRY3 has no recorded molecular function [no data found: GO_REF:0000015]
Other statements:
- PRY3 (located in cell periphery) [high throughput direct assay: PMID 26928762]
- PRY3 (located in fungal-type cell wall) [direct assay: PMID 15781460]